MNXR143149: GlcN-acylPI mannosyltransferase, endoplasmic reticulum

Reaction: Dolichol phosphate, human liver homolog (MNXM145597) + 10 G00146 (MNXM6329) = Dolichyl phosphate D-mannose, human liver homolog (MNXM145684) + 10 G00145 (MNXM7380)
Not balanced or not checked.
Compounds:
- Dolichol phosphate, human liver homolog (MNXM145597; biggM:dolp__L)
- G00146 (MNXM6329; keggG:G00146)
- Dolichyl phosphate D-mannose, human liver homolog (MNXM145684; biggM:dolmanp__L)
- G00145 (MNXM7380; keggG:G00145)

The same reaction in each source database:
- BiGG GPIMTer_L (GlcN-acylPI mannosyltransferase, endoplasmic reticulum): H+ + 0.1 Dolichol phosphate, human liver homolog + Mannosyl-glucosaminyl-acylphosphatidylinositiol (H2) = 0.1 Dolichyl phosphate D-mannose, human liver homolog + Glucosaminyl-acylphosphatidylinositol
